Organism: Thermosynechococcus vestitus (strain NIES-2133 / IAM M-273 / BP-1)

Member: Elongation factor P, gene efp (tlr1294), UniProt Q8DJD3
  Location: Cytoplasm
  Function: Involved in peptide bond synthesis. Stimulates efficient translation and peptide-bond synthesis on native or reconstituted 70S ribosomes in vitro. Probably functions indirectly by altering the affinity of the ribosome for aminoacyl-tRNA, thus increasing their reactivity as acceptors for peptidyl transferase.
  Evidence for the pathway: by sequence model

Pathway: polypeptide chain elongation (protein biosynthesis) in Thermosynechococcus vestitus (strain NIES-2133 / IAM M-273 / BP-1).
